Adrafinil (INN)
KEGG drug D07348
Also called: Olmifon (TN)

Properties:
- Formula: C15H15NO3S
- Exact mass: 289.0773
- Mol weight: 289.35

Efficacy:
- Stimulant (central)

Classification:
- Anatomical Therapeutic Chemical (ATC) classification > N NERVOUS SYSTEM > N06 PSYCHOANALEPTICS > N06B PSYCHOSTIMULANTS, AGENTS USED FOR ADHD AND NOOTROPICS > N06BX Other psychostimulants and nootropics > N06BX17 Adrafinil

Comment:
- ATC code: N06BX17

Cross-references:
- CAS: 63547-13-7
- PubChem: 51091685
- LigandBox: D07348
- NIKKAJI: J33.368I
